Equation: N-(6-aminohexanoyl)-6-aminohexanoate + H2O = 2 6-aminohexanoate
Left side:
- N-(6-aminohexanoyl)-6-aminohexanoate [N-(6-aminohexanoyl)-6-aminohexanoic acid zwitterion]: CHEBI:58798; formula C12H24N2O3, charge 0; SMILES [NH3+]CCCCCC(=O)NCCCCCC(=O)[O-]
- H2O [water]: CHEBI:15377; formula H2O, charge 0; SMILES O
Right side:
- 2 x 6-aminohexanoate [6-aminohexanoic acid zwitterion]: CHEBI:57826; formula C6H13NO2, charge 0; SMILES [NH3+]CCCCCC(=O)[O-]
Reaction SMILES (left to right): [NH3+]CCCCCC(=O)NCCCCCC(=O)[O-].[H]O[H]>>[NH3+]CCCCCC(=O)[O-].[NH3+]CCCCCC(=O)[O-]
Status: approved, chemically balanced.

Enzymes curated in Swiss-Prot (2 proteins, 1 organisms):
- Paenarthrobacter ureafaciens: nylB (P07061; curator inference; PMID:6389532); nylB' (P07062; curator inference; PMID:6389532)

Literature: PMID:16949580, PMID:16511198, PMID:16162506, PMID:7262074

Enzyme classification: EC 3.5.1.46, 6-aminohexanoate-oligomer exohydrolase
Gene Ontology function: GO:0019875 6-aminohexanoate-dimer hydrolase activity
Cross-references: MetaCyc RXN-3962; KEGG R00059
Rhea entry RHEA:21364.
